A compound

[Properties]
  Formula: C16H20NO4
  Exact mass: 290.1392
  Mol weight: 290.33

[Classification]
  Phytochemical compounds > Alkaloids > Alkaloids derived from tryptophan and anthranilic acid > Quinoline alkaloids

Name of this compound: Ribalinium
KEGG compound C10735

[Cross-references]
  CAS: 6883-22-3
  PubChem: 12918
  KNApSAcK: C00002194
  NIKKAJI: J2.775.716B
